bco2l (ZFIN:ZDB-GENE-010509-1)
GO-CAM causal activity model. Organism: Danio rerio.

Annotated activities:
- bco2l has 9,10 (9', 10')-carotenoid-cleaving dioxygenase activity [direct assay: PMID 22764054]
- bco2l acts causally upstream of or within negative regulation of oxidative stress-induced intrinsic apoptotic signaling pathway [mutant phenotype: PMID 22764054]
Other statements:
- bco2l (located in mitochondrion) [direct assay: PMID 22764054]